Pathway figure: In tumor cells, methionine is transported into the cell via the transporter SLC43A2, subsequently participating in two critical biological processes: direct involvement in protein synthesis and entry into the S-adenosylmethionine (SAM) cycle
Paper: Targeting the amino acid metabolic axis: the Achilles’ heel of tumor cells. Zheyu Hu, et al. Amino Acids. 2026 Apr 17;58(1). PMC13265597, F4
Text mining of the figure suggests these Homo sapiens genes: SLC43A2, MTAP, MAT2A, MTR, CBS, GSS

Caption: In tumor cells, methionine is transported into the cell via the transporter SLC43A2, subsequently participating in two critical biological processes: direct involvement in protein synthesis and entry into the S-adenosylmethionine (SAM) cycle. In this cycle, methionine is first catalyzed by adenosyltransferase to form S-adenosylmethionine (SAM). SAM serves as the most important methyl donor in cells, where it can transfer methyl groups to target proteins via methyltransferases such as PRMT5, participating in protein arginine methylation. This process plays a pivotal role in epigenetic regulation and signal transduction in tumor cells. Additionally, SAM can serve as a substrate for polyamine synthesis. In this pathway, SAM is metabolized to 5’-methylthioadenosine (MTA), which competitively inhibits PRMT5, thereby exposing the sensitivity and vulnerability of tumor cells to PRMT5 inhibitors. Met Methionine; ODC Ornithine Decarboxylase; SPDS Spermidine Synthase; SPMS Spermine Synthase; MTAP Methylthioadenosine Phosphorylase; MTA 5’-Methylthioadenosine; SAM S-Adenosylmethionine; SAH S-Adenosylhomocysteine; ​MAT Methionine Adenosyltransferase; MTR Methionine Synthase; CBS Cystathionine Beta-Synthase; CGL Cystathionine Gamma-Lyase; 3-MST 3-Mercaptopyruvate Sulfurtransferase; H₂S Hydrogen Sulfide; γ-GCS γ-Glutamylcysteine Synthetase; γ-GluCys γ-Glutamylcysteine; GSS Glutathione Synthetase; GSH Glutathione. Adapted from Bin et al. Trends Pharmacol. Sci., 2024. Created in https://BioRender.com
